Peptidoglycan recycling in Ralstonia nicotianae (strain ATCC BAA-1114 / GMI1000) (Ralstonia solanacearum)

Class: Cell wall biogenesis

Member: Anhydro-N-acetylmuramic acid kinase, gene anmK (RSc0495), UniProt Q8Y241, EC 2.7.1.170
  1,6-anhydro-N-acetyl-beta-muramate + ATP + H2O = N-acetyl-D-muramate 6-phosphate + ADP + H(+) [RHEA:24952]
  Evidence for the pathway: by sequence model
